Reaction: dATP + Depurinated DNA = DNA adenine + 2-deoxyribose 5-triphosphate
Mass and charge balanced.
Compounds:
- dATP (MNXM286; chebi:61404), C10H12N5O12P3, charge -4, SMILES NC1=NC=NC2=C1N=CN2[C@H]1C[C@H](O)[C@@H](COP(=O)([O-])OP(=O)([O-])OP(=O)([O-])[O-])O1
- Depurinated DNA (MNXM728956; keggC:C02270), C15H27O17P3*2, charge 0, SMILES [*][C@H]1C[C@H](OP(=O)(O)OC[C@H]2OC(O)C[C@@H]2OP(=O)(O)OC[C@H]2O[C@@H]([*])C[C@@H]2O)[C@@H](COP(=O)(O)O)O1
- DNA adenine (MNXM726873; keggC:C00821), C20H30N5O16P3*2, charge 0, SMILES [*][C@H]1C[C@H](OP(=O)(O)OC[C@H]2O[C@@H](N3C=NC4=C(N)N=CN=C43)C[C@@H]2OP(=O)(O)OC[C@H]2O[C@@H]([*])C[C@@H]2O)[C@@H](COP(=O)(O)O)O1
- 2-deoxyribose 5-triphosphate (MNXM91171; chebi:72943), C5H9O13P3, charge -4, SMILES O=P([O-])([O-])OP(=O)([O-])OP(=O)([O-])OC[C@H]1O[C@@H](O)C[C@@H]1O

The same reaction in each source database:
- KEGG: dATP + Depurinated DNA <=> Deoxyribose triphosphate + DNA adenine

Names: dATP:depurinated-DNA purinetransferase; dATP(dGTP)--DNA purinetransferase
EC numbers: 2.6.99.1 (dATP(dGTP)--DNA purinetransferase)
Source identifiers: KEGG R03904
MetaNetX MNXR148448
